New insights into the structure and function of an emerging drug target CysE
New insights into the structure and function of an emerging drug target CysE. Deepali Verma, et al. 3 Biotech. 2021 Aug;11(8):373. PMC8286910, F1

Cysteine biosynthesis pathway in humans where cysteine is synthesized from methionine
